Epidermal growth factor receptor signaling pathway 3 (Mouse)
GO-CAM causal activity model. Organism: Mus musculus.
Sourced from: gomodel: R-HSA-177929

Activities:
1. metallopeptidase activity, enabled by Adam17 [mutant phenotype: PMID 14993236]
   occurs in: plasma membrane [PMID 14993236]
   part of: signaling receptor ligand precursor processing [PMID 14993236]
   is causally upstream of, positive effect (+) step 2 (Areg receptor ligand activity) [mutant phenotype: PMID 14993236]

2. receptor ligand activity, enabled by Areg [genetic interaction: PMID 23086930, PMID 23333074, PMID 26243875, PMID 30770250]
   occurs in: extracellular region [PMID 23086930, PMID 30770250]
   part of: epidermal growth factor receptor signaling pathway [PMID 23086930, PMID 23333074, PMID 26243875, PMID 30770250]
   directly positively regulates (+) step 3 (Egfr transmembrane receptor protein tyrosine kinase activity) [genetic interaction: PMID 23086930, PMID 23333074, PMID 26243875, PMID 30770250]

3. transmembrane receptor protein tyrosine kinase activity, enabled by Egfr [mutant phenotype: PMID 23333074, PMID 30770250]
   occurs in: plasma membrane [PMID 28494873, PMID 8621573]
   part of: epidermal growth factor receptor signaling pathway [PMID 23333074, PMID 30770250]

Gene products: Adam17, Areg, Egfr